Pathway figure: Biosynthetic pathway of triterpenoid saponin and sterols in plants [–]
Paper: Production of oleanane-type sapogenin in transgenic rice via expression of β-amyrin synthase gene from Panax japonicus C. A. Mey. Zhiwei Huang, et al. BMC Biotechnol. 2015;15:45. PMC4450844, F1

Caption: Biosynthetic pathway of triterpenoid saponin and sterols in plants [–]. Intermediates: FPP, farnesyl pyrophosphate; SQS, squalene synthase; SQE, squalene epoxidase; CS, cycloartenol synthase; LS, lanosterol synthase; αAS, α-amyrin synthase; LUS, lupeol synthase; DS, dammarenediol-II synthase; βAS, β-amyrin synthase
